Type: peptide

Targets:
- Interleukin-6 receptor [IL6R|IL6ST] (agonist; pKd 9.4; human; Murine NIH/3T3 fibroblasts with human IL6R  exhibited a single class of binding sites for 125I-labeled recombinant human interleukin-6 (125I-rhIL-6) (Kd = 440 pM, 20,000 receptors per cell).; PMID 1995637)
- Interleukin-6 receptor, α subunit [IL6R] (agonist, selective; pKd 9.4; human; IL6R) expressed stably in murine NIH/3T3 fibroblasts.exhibited a single class of binding sites for 125I-labeled recombinant human interleukin-6 (125I-rhIL-6) (Kd = 440 pM, 20,000 receptors per cell).; PMID 1995637)

Ligand: IL-6